Pathway figure: Intrinsic and extrinsic apoptosis signaling pathways (adapted from ref
Paper: Apoptosis and angiogenesis: an evolving mechanism for fibrosis. Ariel Johnson, et al. FASEB J. 2013 Oct;27(10):3893-3901. PMC4046186, F1
Text mining of the figure suggests these Homo sapiens genes: TRADD, FADD, CASP2, CASP8, CYCS, APAF1, CASP9, CASP3, CASP6, CASP7

Caption: Diagram of the intrinsic and extrinsic apoptosis signaling pathways (adapted from ref. ). Intrinsic apoptosis (left side) is usually the result of hypoxia, ischemia, or UV damage, but may also be induced via stress from low levels of growth factors. These damage signals are propagated through Casp2- and Trp53-mediated disruption of the mitochondrial membrane. Cytochrome c (Cycs) is released following mitochondrial membrane disruption and recruited to form the apoptosome with Apaf1 and pro-Casp9. Pro-Casp9 is cleaved and activates the caspase cascade resulting in cleavage and activation of Casp3, Casp6, and Casp7. The downstream effect of activation of the caspase cascade is DNA fragmentation, formation of apoptotic bodies, and cell death. The extrinsic apoptosis signaling pathway (right side) requires binding of the death ligand (FasL or TNF-α) to its respective receptor (FasR or Tnfrsf1b). Binding of the death ligand to the death signals the recruitment of Tradd, Fadd, and pro-Casp8. Pro-Casp8 is cleaved by the complex and begins the caspase cleavage cascade resulting in the cleavage and activation of Casp3, Casp6, and Casp7. Similar to the intrinsic pathway, the result of the caspase cleavage cascade is DNA fragmentation, formation of apoptotic bodies, and cell death.
